Organism: Homo sapiens

Ligands in cell-cell communication lists:
17-Epiestriol: listed by MetaLinksDB; metabolite binding; score 393
17-Hydroxyprogesterone: listed by MetaLinksDB; metabolite binding; score 443
17a-Ethynylestradiol: listed by MetaLinksDB; metabolite binding; score 230
5b-Dihydrotestosterone: listed by MetaLinksDB; metabolite binding; score 212
9-cis-Retinoic acid: listed by MetaLinksDB; metabolite binding; score 283
Aldosterone: listed by MetaLinksDB; metabolite binding; score 358
Androstanedione: listed by MetaLinksDB; metabolite binding; score 290
Androstenedione: listed by MetaLinksDB; metabolite binding; score 284
Androstenol: listed by MetaLinksDB; metabolite binding; score 479; score 438
Bexarotene: listed by MetaLinksDB; metabolite binding; score 274
Budesonide: listed by MetaLinksDB; metabolite binding; score 322
Calcitriol: listed by MetaLinksDB; metabolite binding; score 518
Calcium: listed by MetaLinksDB; metabolite binding; score 800
Cholic acid: listed by MetaLinksDB; metabolite binding; score 957
Crustecdysone: listed by MetaLinksDB; metabolite binding; score 334
Danazol: listed by MetaLinksDB; metabolite binding; score 347
Desoximetasone: listed by MetaLinksDB; metabolite binding; score 389
Dexamethasone: listed by MetaLinksDB; metabolite binding; score 300
Dihydrotestosterone: listed by MetaLinksDB; metabolite binding; score 497
Epitestosterone: listed by MetaLinksDB; metabolite binding; score 291
Estradiol: listed by MetaLinksDB; metabolite binding; score 519
Ethynodiol Diacetate: listed by MetaLinksDB; metabolite binding; score 351
Flunisolide: listed by MetaLinksDB; metabolite binding; score 294
Fluocinonide: listed by MetaLinksDB; metabolite binding; score 437
Fluorometholone: listed by MetaLinksDB; metabolite binding; score 249
Flurandrenolide: listed by MetaLinksDB; metabolite binding; score 346
Fluticasone propionate: listed by MetaLinksDB; metabolite binding; score 385
Glycerol: listed by MetaLinksDB; metabolite binding; score 800
Isoursodeoxycholic acid: listed by MetaLinksDB; metabolite binding; score 393
Liothyronine: listed by MetaLinksDB; metabolite binding; score 335
Lithocholic acid: listed by MetaLinksDB; metabolite binding; score 518
Methyltestosterone: listed by MetaLinksDB; metabolite binding; score 352
Mifepristone: listed by MetaLinksDB; metabolite binding; score 509
Nandrolone: listed by MetaLinksDB; metabolite binding; score 363
Norethindrone: listed by MetaLinksDB; metabolite binding; score 446
Oleic acid: listed by MetaLinksDB; metabolite binding; score 388
PA(16:0/16:0): listed by MetaLinksDB; metabolite binding; score 484
Prednisolone: listed by MetaLinksDB; metabolite binding; score 306
Progesterone: listed by MetaLinksDB; metabolite binding; score 441
Sodium: listed by MetaLinksDB; metabolite binding; score 800
Spironolactone: listed by MetaLinksDB; metabolite binding; score 227
Stanozolol: listed by MetaLinksDB; metabolite binding; score 301
Testosterone: listed by MetaLinksDB; metabolite binding; score 369
Testosterone Propionate: listed by MetaLinksDB; metabolite binding; score 310
all-trans-Retinoic acid: listed by MetaLinksDB; metabolite binding; score 469

Receptor: ESRRG
Protein name: Estrogen-related receptor gamma